# RAMAC
Organism: Homo sapiens
Identifier: Q9BTL3
Protein name: RNA guanine-N7 methyltransferase activating subunit

Regulation collected from pathway and interaction resources:
- MAPK1 (Mitogen-activated protein kinase 1) acts on RAMAC [PhosphoSite; PMID 27452456]
- Phosphorylation at Ser36 by MAPK1 [PhosphoSite]
- Binding partners, no direction known: BAG4 [HuRI, IntAct; PMID 32296183]; INCA1 [HuRI, IntAct; PMID 25416956, 32296183]; KRT31 [HuRI, IntAct; PMID 25416956, 32296183]; TRIM23 [HuRI, InnateDB, IntAct; PMID 25416956, 32296183]

Intercellular roles and location: intracellular
SIGNOR pathways: mRNA maturation